Organism: Hahella chejuensis (strain KCTC 2396)

Member: 4-hydroxybenzoate octaprenyltransferase, gene ubiA (HCH_00773), UniProt Q2SNV5, EC 2.5.1.39
  all-trans-octaprenyl diphosphate + 4-hydroxybenzoate = 4-hydroxy-3-(all-trans-octaprenyl)benzoate + diphosphate [RHEA:27782]
  Cofactors: Mg(2+)
  Location: Cell inner membrane; Multi-pass membrane protein
  Evidence for the pathway: by sequence model
Member: 3-octaprenyl-4-hydroxybenzoate carboxy-lyase, gene ubiD (HCH_00286), UniProt Q2SQ75, EC 4.1.1.98
  a 4-hydroxy-3-(all-trans-polyprenyl)benzoate + H(+) = a 2-(all-trans-polyprenyl)phenol + CO2 [RHEA:41680]
  Cofactors: prenylated FMN, Mn(2+)
  Location: Cell membrane; Peripheral membrane protein
  Evidence for the pathway: by sequence model
Member: Ubiquinone/menaquinone biosynthesis C-methyltransferase UbiE, gene ubiE (HCH_01082), UniProt Q2SN12, EC 2.1.1.163, 2.1.1.201
  a 2-demethylmenaquinol + S-adenosyl-L-methionine = a menaquinol + S-adenosyl-L-homocysteine + H(+) [RHEA:42640]
  a 2-methoxy-6-(all-trans-polyprenyl)benzene-1,4-diol + S-adenosyl-L-methionine = a 5-methoxy-2-methyl-3-(all-trans-polyprenyl)benzene-1,4-diol + S-adenosyl-L-homocysteine + H(+) [RHEA:28286]
  Evidence for the pathway: by sequence model
Member: Ubiquinone biosynthesis O-methyltransferase, gene ubiG (HCH_04357), UniProt Q2SE61, EC 2.1.1.222, 2.1.1.64
  a 3-demethylubiquinol + S-adenosyl-L-methionine = a ubiquinol + S-adenosyl-L-homocysteine + H(+) [RHEA:44380]
  a 3-(all-trans-polyprenyl)benzene-1,2-diol + S-adenosyl-L-methionine = a 2-methoxy-6-(all-trans-polyprenyl)phenol + S-adenosyl-L-homocysteine + H(+) [RHEA:31411]
  Evidence for the pathway: by sequence model
Regulator: Probable protein kinase UbiB, gene ubiB (HCH_01080), UniProt Q2SN14, EC 2.7.-.-
  Location: Cell inner membrane; Multi-pass membrane protein
  Function: Is probably a protein kinase regulator of UbiI activity which is involved in aerobic coenzyme Q (ubiquinone) biosynthesis.

Pathway: ubiquinone biosynthesis (cofactor biosynthesis) in Hahella chejuensis (strain KCTC 2396).
